Glycolysis in Rhodopseudomonas palustris (strain BisB18)

Class: Carbohydrate degradation

Sub-pathway: D-glyceraldehyde 3-phosphate from glycerone phosphate
Step 1 of 1: Triosephosphate isomerase, gene tpiA (RPC_2471), UniProt Q215B4, EC 5.3.1.1
  D-glyceraldehyde 3-phosphate = dihydroxyacetone phosphate [RHEA:18585]
  Location: Cytoplasm
  Evidence for the pathway: by sequence model

Sub-pathway: pyruvate from D-glyceraldehyde 3-phosphate
Step 3 of 5: 2,3-bisphosphoglycerate-dependent phosphoglycerate mutase, gene gpmA (RPC_0336), UniProt Q21CH5, EC 5.4.2.11
  (2R)-2-phosphoglycerate = (2R)-3-phosphoglycerate [RHEA:15901]
  Function: Catalyzes the interconversion of 2-phosphoglycerate and 3-phosphoglycerate.
  Evidence for the pathway: by sequence model
Step 4 of 5: Enolase, gene eno (RPC_2483), UniProt Q215A2, EC 4.2.1.11
  (2R)-2-phosphoglycerate = phosphoenolpyruvate + H2O [RHEA:10164]
  Cofactors: Mg(2+)
  Location: Cytoplasm. Secreted. Cell surface
  Evidence for the pathway: by sequence model
